KSCF regulated endogenous metabolites in three key pathways against IMQ-induced psoriasis
Metabolic Profiling for Unveiling Mechanisms of Kushenol F against Imiquimod-Induced Psoriasis with UHPLC/MS Analysis. Xingxin Yang, et al. Molecules. 2024 Jun;29(11). PMC11173924, F7

KSCF regulated endogenous metabolites in three key pathways against IMQ-induced psoriasis. 1, steroid hormone biosynthesis; 2, sphingolipid metabolism; 3, linoleic acid metabolism. Red, up
